Compound: 5'-Deoxyadenosine
KEGG compound C05198

## Properties
  Formula: C10H13N5O3
  Exact mass: 251.1018
  Mol weight: 251.24

## Reactions
  Dethiobiotin + Sulfur donor + 2 S-Adenosyl-L-methionine + 2 e- + 2 H+ <=> Biotin + 2 L-Methionine + 2 5'-Deoxyadenosine (R01078, EC 2.8.1.6)
  Aminoimidazole ribotide + S-Adenosyl-L-methionine <=> 4-Amino-2-methyl-5-(phosphooxymethyl)pyrimidine + 5'-Deoxyadenosine + L-Methionine + Formate + CO (R03472, EC 4.1.99.17)
  S-Adenosyl-L-methionine + Dihydroflavodoxin + Protein glycine <=> 5'-Deoxyadenosine + L-Methionine + Flavodoxin semiquinone + Protein glycin-2-yl radical (R04710, EC 1.97.1.4)
  Magnesium protoporphyrin monomethyl ester + S-Adenosyl-L-methionine + H2O <=> 13(1)-Hydroxy-magnesium-protoporphyrin IX 13-monomethyl ester + 5'-Deoxyadenosine + L-Methionine (R06268, EC 1.21.98.3)
  13(1)-Hydroxy-magnesium-protoporphyrin IX 13-monomethyl ester + S-Adenosyl-L-methionine <=> 13(1)-Oxo-magnesium-protoporphyrin IX 13-monomethyl ester + 5'-Deoxyadenosine + L-Methionine (R06269, EC 1.21.98.3)
  13(1)-Oxo-magnesium-protoporphyrin IX 13-monomethyl ester + S-Adenosyl-L-methionine <=> Divinylprotochlorophyllide + 5'-Deoxyadenosine + L-Methionine (R06270, EC 1.21.98.3)
  Coproporphyrinogen III + 2 S-Adenosyl-L-methionine <=> Protoporphyrinogen IX + 2 CO2 + 2 L-Methionine + 2 5'-Deoxyadenosine (R06895, EC 1.3.98.3)
  [Protein]-N6-(octanoyl)-L-lysine + [Fe-S] cluster scaffold protein carrying a [4Fe-4S]2+ cluster + 2 S-Adenosyl-L-methionine + 2 Reduced [2Fe-2S] ferredoxin + 8 H+ <=> [Protein]-N6-[(R)-dihydrolipoyl]-L-lysine + [Fe-S] cluster scaffold protein + 2 Hydrogen sulfide + 4 Fe2+ + 2 L-Methionine + 2 5'-Deoxyadenosine + 2 Oxidized [2Fe-2S] ferredoxin (R07767, EC 2.8.1.8)
  dTDP-4-amino-4,6-dideoxy-D-glucose + S-Adenosyl-L-methionine + Reduced acceptor <=> dTDP-3-oxo-4,6-dideoxy-D-glucose + Ammonia + L-Methionine + 5'-Deoxyadenosine + Acceptor (R08583, EC 4.3.1.30)
  Dehypoxanthine futalosine + S-Adenosyl-L-methionine <=> Cyclic dehypoxanthine futalosine + 5'-Deoxyadenosine + L-Methionine (R08588, EC 1.21.98.1)
  N-Acetyldemethylphosphinothricin + Methylcobalamin + S-Adenosyl-L-methionine + H+ + e- <=> N-Acetylphosphinothricin + Cob(II)alamin + 5'-Deoxyadenosine + L-Methionine (R08873, EC 2.1.1.326)
  N-Acetyldemethylphosphinothricin tripeptide + Methylcobalamin + S-Adenosyl-L-methionine + H+ + e- <=> N-Acetylbialaphos + Cob(II)alamin + 5'-Deoxyadenosine + L-Methionine (R08875, EC 2.1.1.326)
  2-Deoxy-scyllo-inosamine + S-Adenosyl-L-methionine <=> 3-Amino-2,3-dideoxy-scyllo-inosose + L-Methionine + 5'-Deoxyadenosine (R08893, EC 1.1.99.38)
  GTP + S-Adenosyl-L-methionine + Reduced acceptor <=> (8S)-3',8-Cyclo-7,8-dihydroguanosine 5'-triphosphate + 5'-Deoxyadenosine + L-Methionine + Acceptor (R09394, EC 4.1.99.22)
  alpha-D-Ribose 1-methylphosphonate 5-phosphate + S-Adenosyl-L-methionine + Reduced acceptor <=> alpha-D-Ribose 1,2-cyclic phosphate 5-phosphate + Methane + L-Methionine + 5'-Deoxyadenosine + Acceptor (R10204, EC 4.7.1.1)
  L-Tyrosine + S-Adenosyl-L-methionine + Reduced acceptor <=> Iminoglycine + 4-Cresol + 5'-Deoxyadenosine + L-Methionine + Acceptor (R10246, EC 4.1.99.19)
  S-Adenosyl-L-methionine + 7-(Hydroxymethyl)bacteriochlorophyllide c + H2O <=> 7-(Dihydroxymethyl)bacteriochlorophyllide c + 5'-Deoxyadenosine + L-Methionine (R10437, EC 1.17.98.2)
  N1-Methylguanine in tRNA(Phe) + Pyruvate + S-Adenosyl-L-methionine <=> 4-Demethylwyosine in tRNA(Phe) + L-Methionine + 5'-Deoxyadenosine + CO2 + H2O (R10552, EC 4.1.3.44)
  tRNA containing 6-isopentenyladenosine + Sulfur donor + 2 S-Adenosyl-L-methionine <=> 2-Methylthio-N6-dimethylallyladenine in tRNA + S-Adenosyl-L-homocysteine + L-Methionine + 5'-Deoxyadenosine (R10645, EC 2.8.4.3)
  tRNA containing 6-isopentenyladenosine + Sulfur donor + S-Adenosyl-L-methionine <=> 2-Thio-N6-dimethylallyladenine in tRNA + L-Methionine + 5'-Deoxyadenosine (R10646, EC 2.8.4.3)
  N6-L-Threonylcarbamoyladenine in tRNA + Sulfur donor + 2 S-Adenosyl-L-methionine <=> 2-Methylthio-N6-L-threonylcarbamoyladenine in tRNA + S-Adenosyl-L-homocysteine + L-Methionine + 5'-Deoxyadenosine (R10649, EC 2.8.4.5)
  N6-L-Threonylcarbamoyladenine in tRNA + Sulfur donor + S-Adenosyl-L-methionine <=> 2-Thio-N6-L-threonylcarbamoyladenine in tRNA + L-Methionine + 5'-Deoxyadenosine (R10650, EC 2.8.4.5)
  [Ribosomal protein uS12]-L-aspartate + Sulfur donor + 2 S-Adenosyl-L-methionine + Reduced acceptor <=> [Ribosomal protein uS12]-3-methylthioaspartate + S-Adenosyl-L-homocysteine + L-Methionine + 5'-Deoxyadenosine + Acceptor (R10652, EC 2.8.4.4)
  5'-Deoxyadenosine + H2O <=> 5'-Deoxyinosine + Ammonia (R11094, EC 3.5.4.41)
  Paromamine + S-Adenosyl-L-methionine + Reduced acceptor <=> 4'-Oxolividamine + L-Methionine + 5'-Deoxyadenosine + Acceptor + H2O (R11274)
  Neamine + S-Adenosyl-L-methionine + Reduced acceptor <=> 4'-Oxonebramine + L-Methionine + 5'-Deoxyadenosine + Acceptor + H2O (R11275)
  Gentamicin A + Methylcobalamin + S-Adenosyl-L-methionine + H+ + e- <=> Gentamicin X2 + Cob(II)alamin + 5'-Deoxyadenosine + L-Methionine (R11293, EC 2.1.1.-)
  Methylcobalamin + Gentamicin X2 + S-Adenosyl-L-methionine <=> Vitamin B12 + Antibiotic G-418 + 5'-Deoxyadenosine + L-Methionine (R11294, EC 2.1.1.390, 2.1.1.-)
  S-Adenosyl-L-methionine + Bacteriochlorophyllide c + H2O <=> 7-(Hydroxymethyl)bacteriochlorophyllide c + 5'-Deoxyadenosine + L-Methionine (R11484, EC 1.17.98.2)
  Magnesium protoporphyrin monomethyl ester + 3 S-Adenosyl-L-methionine + H2O <=> Divinylprotochlorophyllide + 3 5'-Deoxyadenosine + 3 H2O (R11494, EC 1.21.98.3)
  2 S-Adenosyl-L-methionine + Heme + 2 Reduced flavodoxin <=> S-Adenosyl-L-homocysteine + L-Methionine + 5'-Deoxyadenosine + Anaerobilin + Fe2+ + 2 Oxidized flavodoxin (R11700, EC 2.1.1.342)
  2 S-Adenosyl-L-methionine + Bacteriochlorophyllide c + H2O <=> Bacteriochlorophyllide e + 2 5'-Deoxyadenosine + 2 L-Methionine (R11710, EC 1.17.98.2)
  Aminoimidazole ribotide + S-Adenosyl-L-methionine + Reduced acceptor <=> 5-Hydroxybenzimidazole + 5'-Deoxyadenosine + L-Methionine + Formate + Ammonia + Orthophosphate + Acceptor (R11919, EC 4.1.99.23)
  Fe-coproporphyrin III + 2 S-Adenosyl-L-methionine <=> Heme + 2 CO2 + 2 5'-Deoxyadenosine + 2 L-Methionine (R12002, EC 1.3.98.6)
  5-Amino-6-(1-D-ribitylamino)uracil + L-Tyrosine + S-Adenosyl-L-methionine <=> 5-Amino-5-(4-hydroxybenzyl)-6-(D-ribitylimino)-5,6-dihydrouracil + Iminoglycine + L-Methionine + 5'-Deoxyadenosine (R12161, EC 2.5.1.147)
  5-Amino-5-(4-hydroxybenzyl)-6-(D-ribitylimino)-5,6-dihydrouracil + S-Adenosyl-L-methionine <=> 7,8-Didemethyl-8-hydroxy-5-deazariboflavin + Ammonia + L-Methionine + 5'-Deoxyadenosine (R12162, EC 4.3.1.32)
  2 S-Adenosyl-L-methionine + Menaquinone + Reduced flavodoxin <=> S-Adenosyl-L-homocysteine + L-Methionine + 5'-Deoxyadenosine + 8-Methylmenaquinone + Oxidized flavodoxin (R12238, EC 2.1.1.350)
  2 S-Adenosyl-L-methionine + 2-Demethylmenaquinone + Reduced flavodoxin <=> S-Adenosyl-L-homocysteine + L-Methionine + 5'-Deoxyadenosine + 2-Demethyl-8-methylmenaquinone + Oxidized flavodoxin (R12239, EC 2.1.1.350)
  [Lipoyl-carrier protein E2]-N6-octanoyl-L-lysine + [Fe-S] cluster scaffold protein carrying a [4Fe-4S]2+ cluster + 2 S-Adenosyl-L-methionine + 2 Reduced [2Fe-2S] ferredoxin + 8 H+ <=> Enzyme N6-(dihydrolipoyl)lysine + [Fe-S] cluster scaffold protein + 2 Hydrogen sulfide + 4 Fe2+ + 2 L-Methionine + 2 5'-Deoxyadenosine + 2 Oxidized [2Fe-2S] ferredoxin (R12423, EC 2.8.1.8)
  [Glycine cleavage system H]-N6-octanoyl-L-lysine + [Fe-S] cluster scaffold protein carrying a [4Fe-4S]2+ cluster + 2 S-Adenosyl-L-methionine + 2 Reduced [2Fe-2S] ferredoxin + 8 H+ <=> Dihydrolipoylprotein + [Fe-S] cluster scaffold protein + 2 Hydrogen sulfide + 4 Fe2+ + 2 L-Methionine + 2 5'-Deoxyadenosine + 2 Oxidized [2Fe-2S] ferredoxin (R12424, EC 2.8.1.8)
  2 S-Adenosyl-L-methionine + Cytidine 5'-{[hydroxy(2-hydroxyethyl)phosphonoyl]phosphate} + Reduced acceptor <=> S-Adenosyl-L-homocysteine + 5'-Deoxyadenosine + L-Methionine + Cytidine 5'-({hydroxy[(S)-2-hydroxypropyl]phosphonoyl}phosphate) + Acceptor (R12497, EC 2.1.1.308)
  [Sulfatase]-L-serine + S-Adenosyl-L-methionine <=> [Sulfatase]-3-oxo-L-alanine + 5'-Deoxyadenosine + L-Methionine (R12569, EC 1.1.98.7)
  5'-Deoxyadenosine + H2O <=> 5-Deoxy-D-ribose + Adenine (R12621, EC 3.2.2.9)
  C-Terminal [mycofactocin precursor peptide]-glycyl-L-valyl-L-tyrosine + S-Adenosyl-L-methionine <=> C-Terminal [mycofactocin precursor peptide]-glycyl-L-valyl-4-[2-aminoethenyl]phenol + CO2 + 5'-Deoxyadenosine + L-Methionine (R12724, EC 1.3.98.7)
  C-Terminal [mycofactocin precursor peptide]-glycyl-3-amino-5-[(4-hydroxyphenyl)methyl]-4,4-dimethylpyrrolidin-2-one + 5'-Deoxyadenosine + L-Methionine + Acceptor <=> C-Terminal [mycofactocin precursor peptide]-glycyl-L-valyl-4-[2-aminoethenyl]phenol + S-Adenosyl-L-methionine + Reduced acceptor (R12750, EC 4.1.99.26)
  2 S-Adenosyl-L-methionine + Protein-L-arginine + Reduced acceptor <=> S-Adenosyl-L-homocysteine + L-Methionine + 5'-Deoxyadenosine + Protein-(5S)-C-methyl-L-arginine + Acceptor (R12788, EC 2.1.1.379)
  2 2,3-Bis-(O-phytanyl)-sn-glycero-phospholipid + 4 S-Adenosyl-L-methionine + 2 Reduced acceptor <=> Glycerol dibiphytanyl glycerol tetraether phospholipid + 4 L-Methionine + 4 5'-Deoxyadenosine + 2 Acceptor (R13130, EC 1.21.98.5)
  2,3-Bis-(O-phytanyl)-sn-glycero-phospholipid + 2 S-Adenosyl-L-methionine + Reduced acceptor <=> Macrocyclic archaeol phospholipid + 2 L-Methionine + 2 5'-Deoxyadenosine + Acceptor (R13131, EC 1.21.98.5)
  Gentamicin X2 + 2 S-Adenosyl-L-methionine + Reduced acceptor <=> Antibiotic G-418 + 5'-Deoxyadenosine + L-Methionine + S-Adenosyl-L-homocysteine + Acceptor (R13180, EC 2.1.1.390)
  (2R,3R,5R)-2-(S-Pantetheinyl)-carbapenam-3-carboxylate + 2 S-Adenosyl-L-methionine + Reduced acceptor <=> (2R,3R,5S,6R)-6-(Methyl)-2-(S-pantetheinyl)-carbapenam-3-carboxylate + S-Adenosyl-L-homocysteine + 5'-Deoxyadenosine + L-Methionine + Acceptor (R13357, EC 2.1.1.394)
  (2R,3R,5S,6R)-6-(Methyl)-2-(S-pantetheinyl)-carbapenam-3-carboxylate + 2 S-Adenosyl-L-methionine + Reduced acceptor <=> (2R,3R,5S,6R)-6-(Ethyl)-2-(S-pantetheinyl)-carbapenam-3-carboxylate + S-Adenosyl-L-homocysteine + 5'-Deoxyadenosine + L-Methionine + Acceptor (R13358, EC 2.1.1.394)
  5'-Deoxyadenosin-5'-yl radical + dAMP + Acceptor <=> 4'-Phospho-dehydrooxetanocin + 5'-Deoxyadenosine + Reduced acceptor (R13374, EC 5.3.99.13)
  dAMP + S-Adenosyl-L-methionine <=> 4'-Phospho-dehydrooxetanocin + 5'-Deoxyadenosine + L-Methionine (R13375, EC 5.3.99.13)
  Methylcobalamin + Cytidine 5'-{[hydroxy(2-hydroxyethyl)phosphonoyl]phosphate} + S-Adenosyl-L-methionine <=> Vitamin B12 + Cytidine 5'-({hydroxy[(S)-2-hydroxypropyl]phosphonoyl}phosphate) + 5'-Deoxyadenosine + L-Methionine (R13410, EC 2.1.1.308)
  2 S-Adenosyl-L-methionine + N-Acetyldemethylphosphinothricin + Reduced acceptor <=> S-Adenosyl-L-homocysteine + 5'-Deoxyadenosine + L-Methionine + N-Acetylphosphinothricin + Acceptor (R13411, EC 2.1.1.326)
  Methylcobalamin + N-Acetyldemethylphosphinothricin + S-Adenosyl-L-methionine <=> Vitamin B12 + N-Acetylphosphinothricin + 5'-Deoxyadenosine + L-Methionine (R13412, EC 2.1.1.326)
  2 S-Adenosyl-L-methionine + N-Acetyldemethylphosphinothricin tripeptide + Reduced acceptor <=> S-Adenosyl-L-homocysteine + 5'-Deoxyadenosine + L-Methionine + N-Acetylbialaphos + Acceptor (R13413, EC 2.1.1.326)
  Methylcobalamin + (2R,3R,5S)-2-(S-Pantetheinyl)-carbapenam-3-carboxylate + S-Adenosyl-L-methionine <=> Vitamin B12 + (2R,3R,5S,6R)-6-(Methyl)-2-(S-pantetheinyl)-carbapenam-3-carboxylate + 5'-Deoxyadenosine + L-Methionine (R13414, EC 2.1.1.394)
  Methylcobalamin + (2R,3R,5S,6R)-6-(Methyl)-2-(S-pantetheinyl)-carbapenam-3-carboxylate + S-Adenosyl-L-methionine <=> Vitamin B12 + (2R,3R,5S,6R)-6-(Ethyl)-2-(S-pantetheinyl)-carbapenam-3-carboxylate + 5'-Deoxyadenosine + L-Methionine (R13415, EC 2.1.1.394)
  Pantetheine + (3S,5S)-Carbapenam-3-carboxylic acid + S-Adenosyl-L-methionine <=> (2R,3R,5S)-2-(S-Pantetheinyl)-carbapenam-3-carboxylate + 5'-Deoxyadenosine + L-Methionine (R13537, EC 4.4.1.44)
  Pantetheine + (5R)-Carbapen-2-em-3-carboxylate + S-Adenosyl-L-methionine <=> 6-Desethyl-OA-6129 A + 5'-Deoxyadenosine + L-Methionine (R13538, EC 4.4.1.44)

## Cross-references
  CAS: 4754-39-6
  PubChem: 7603
  PDB-CCD: 5AD[PDBj]
  NIKKAJI: J103.510J
